MNXR143765: arylamine glucosyltransferase

Reaction: an arylamine (MNXM10743) + UDP-alpha-D-glucose (MNXM1364019) = UDP (MNXM1102128) + H(+) (MNXM1) + N-D-glucosylarylamine (MNXM740042)
Mass and charge balanced.
Compounds:
- an arylamine (MNXM10743; metacycM:Aryl-Amines), C6H2N*5, charge 0, SMILES [*]C1=C([*])C([*])=C(N)C([*])=C1[*]
- UDP-alpha-D-glucose (MNXM1364019; chebi:58885), C15H22N2O17P2, charge -2, SMILES O=C1C=CN([C@@H]2O[C@H](COP(=O)([O-])OP(=O)([O-])O[C@H]3O[C@H](CO)[C@@H](O)[C@H](O)[C@H]3O)[C@@H](O)[C@H]2O)C(=O)N1
- UDP (MNXM1102128; chebi:58223), C9H11N2O12P2, charge -3, SMILES O=C1C=CN([C@@H]2O[C@H](COP(=O)([O-])OP(=O)([O-])[O-])[C@@H](O)[C@H]2O)C(=O)N1
- H(+) (MNXM1; mnx:PROTON), H, charge 1, SMILES [H+]
- N-D-glucosylarylamine (MNXM740042; metacycM:D-GLUCOSYLARYLAMINE), C12H12NO5*5, charge 0, SMILES [*]C1=C([*])C([*])=C(N[C@@H]2O[C@H](CO)[C@@H](O)[C@H](O)[C@H]2O)C([*])=C1[*]
EC numbers: 2.4.1.71 (arylamine glucosyltransferase)

The same reaction in each source database:
- MetaCyc ARYLAMINE-GLUCOSYLTRANSFERASE-RXN: UDP-alpha-D-glucose + an arylamine => N-D-glucosylarylamine + UDP + H+
